MNXR166111: ceramidase

Reaction: an N-acylsphing-4-enine + H2O = sphing-4-enine + a fatty acid
Not balanced or not checked.
Compounds:
- an N-acylsphing-4-enine (MNXM1364138; chebi:52639), C19H36NO3*, charge 0, SMILES [*]C(=O)N[C@@H](CO)[C@H](O)/C=C/CCCCCCCCCCCCC
- H2O (WATER; mnx:WATER), H2O, charge 0, SMILES [H]O[H]
- sphing-4-enine (MNXM1364421; chebi:57756), C18H38NO2, charge 1, SMILES CCCCCCCCCCCCC/C=C/[C@@H](O)[C@@H]([NH3+])CO
- a fatty acid (MNXM1371144; chebi:28868), CO2*, charge -1, SMILES [*]C(=O)[O-]
EC numbers: 3.5.1.23 (ceramidase)

The same reaction in each source database:
- Rhea 20856: an N-acylsphing-4-enine + H2O = sphing-4-enine + a fatty acid
